Nlrp1a (MGI:MGI:2684861)
GO-CAM causal activity model. Organism: Mus musculus.

Annotated activities:
- Nlrp1a acts causally upstream of or within programmed necrotic cell death [PMID 16429160]
- Nlrp1a acts causally upstream of or within defense response to bacterium [PMID 16429160]